Pathway: S-adenosylmethioninamine biosynthesis
Organism: Yersinia pestis bv. Antiqua (strain Antiqua)

Class: Amine and polyamine biosynthesis

Sub-pathway: S-adenosylmethioninamine from S-adenosyl-L-methionine
Step 1 of 1: S-adenosylmethionine decarboxylase proenzyme, gene speD (YPA_2914), UniProt Q1C3U6, EC 4.1.1.50
  S-adenosyl-L-methionine + H(+) = S-adenosyl 3-(methylsulfanyl)propylamine + CO2 [RHEA:15981]
  Cofactors: pyruvate
  Evidence for the pathway: by sequence model
